# Indinavir Action Pathway (SMP0125928, PW127500)

Organism: Homo sapiens
Category: Metabolite Pathway / Drug Action

## Summary
Indinavir is a protease inhibitor used to treat HIV infection. The HIV virus binds and penetrates the host cell. Viral RNA is transcribed into viral DNA via reverse transcriptase. Viral DNA enters the host nucleus and is integrated into the host DNA via integrase. The DNA is then transcribed, creating viral mRNA. Viral mRNA is translater into the gag-pol polyprotein. HIV protease is synthesized as part of the Gag-pol polyprotein, where Gag encodes for the capsid and matrix protein to form the outer protein shell, and Pol encodes for the reverse transcriptase and integrase protein to synthesize and incorporate its genome into host cells. HIV-1 protease cleaves the Gag-pol polyprotein into 66 molecular species, including HIV-1 protease, integrase, and reverse transcriptase. Indinavir competitively binds to the active site of HIV-1 protease. This inhibition prevents the HIV virion from fully maturing and becoming infective. Using the lipid bilayer of the host cell, a virus is formed and released. The inhibition of HIV-1 protease prevents the necessary molecular species from forming, therefore preventing maturation and activation of viral particles. This forms immature, non-infectious viral particles, therefore, Indinavir prevents the virus from reproducing.

## Compounds and other labels in the diagram
Indinavir; Inhibition; Magnesium; Protein; Reverse Transcriptase

## References
PMID 23754941, PMID 34861941, PMID 17849388, PMID 17638694, PMID 9297727, PMID 8724039